[LarE protein]-S-[5-carboxy-1-(5-O-phosphono-beta-D-ribofuranosyl)pyridinium-3-carbonyl]-L-cysteine (cpd42607) in ModelSEED biochemistry

Formed in:
- 5-carboxy-1-(5-O-phospho-beta-D-ribofuranosyl)pyridin-1-ium-3-carbonyl adenylate + [LarE protein]-L-cysteine <=> AMP + H+ + [LarE protein]-S-[5-carboxy-1-(5-O-phosphono-beta-D-ribofuranosyl)pyridinium-3-carbonyl]-L-cysteine (rxn53760)
Consumed in:
- [LarE protein]-S-[5-carboxy-1-(5-O-phosphono-beta-D-ribofuranosyl)pyridinium-3-carbonyl]-L-cysteine <=> H+ + PCTMN + [LarE protein]-dehydroalanine (rxn53761)